# Muscle cell-specific SWI/SNF ATP-dependent chromatin remodeling complex, ACTL6A-ARID1B-SMARCA4 variant
Organism: Homo sapiens
Complex Portal accession: CPX-1224
Also called: muscle cell-specific SWI/SNF ATP-dependent chromatin remodelling complex; muscle cell-specific mammalian SWI/SNF complex; muscle cell-specific SWI/SNF ATP-dependent chromatin remodeling complex; muscle cell-specific BAF ATP-dependent chromatin remodelling complex; muscle cell-specific SWI/SNF complex; muscle cell-specific SWItch/Sucrose Non-Fermentable complex; muscle cell-specific BAF complex; muscle cell-specific BRG1-associated factors complex; muscle cell-specific BRM-associated factors complex; muscle cell-specific mSWI/SNF complex

An ATP-dependent chromatin remodeling complex which is recruited to promoters and enhancers of target genes in muscle cells and alters chromatin structure. The precise process is undefined but the complex appears to reduce the superhelicity of the promoter region DNA around nucleosomes and may produce short DNA loops that are detached from the the nucleosomes, enabling access to the promoter region for a range of transcription factors and the pre-initiation complex (PIC). The complex also plays a role in double-strand break and nucleotide excision repair mechanisms and in the decatenation of newly replicated sister chromatids, a requirement for proper chromosome segregation during mitosis. Also targeted to chromatin by phosphatidylinositol-4,5-bisphosphate which promotes the complex binding to actin filaments. The complex additionally interacts with a range of nuclear receptors and the vitamin D receptor (VDR, P11473) via SMARCD subunits. SWI/SNF complexes containing DPF3 are specific to muscle cells where they play an essential role in the development of heart and skeletal muscle cells. Also found in brown adipocytes where they regulate gene-expression of brown fat-selective genes. Acts as transcriptional repressor of neuronal genes in non-neuronal cells by interacting with the REST repressor complex and histone deacetylases (HDACs). In this variant of the complex transcriptional activation is probably driven by the presence of the ARID1B subunit. Removes Polycomb repressive complex 1 and 2 (PRC1 & PRC2) resulting in promoter activation via deubiquitination of H2AK119 and demethylation of H3K27. Activates, among others, transcription of oestrogen-responsive genes, glucocorticoid receptor-dependent genes and genes activating the Notch-signalling pathway. The SWI/SNF complexes have been reported as consisting of 8 to 14 subunits. It is likely that the two ATPases, SMARCA2/BRM (CPX-1223) and SMARCA4/BRG1 (this complex) do not co-occur in the same complex. SMARCD1 (BAF60A) and SMARCD2 (BAF60B) also may not co-occur. The following proteins may be associated with SWI/SNF (BAF) complex variants, with one or more from each family present in any given complex: DPF2/BAF45D (Q92785), BRD9 (Q9H8M2), SS18 (Q15532), BCL11A (Q9H165), BCL11B (Q9C0K0), BCL7A (Q4VC05), BCL7B (Q9BQE9), BCL7C (Q8WUZ0). Mutations in several subunits affect tissue and developmental processes such as nervous system and cardiac development and maintenance of pluripotency resulting in tumorigenesis or the development of intellectual disorders.

Properties: MW approximately 2 MDa. May contain 2 instances of each subunit as calculated total MW for all subunits is approximately 1 MDa. While the complex is recruited to chromatin by lineage-specific transcription factors it also binds directly to the DNA via several of its subunits, such as ARID1B, SMARCB1 and SMARCE1. SMARCE1 also has DNA binding-bending activity. DPF3 specifically binds acetylated histones 3 and 4: H3K14ac, H3K9ac, H4K5ac, h4K8ac, H4K12ac and H4K16ac.

Gene Ontology: regulation of G1/S transition of mitotic cell cycle (GO:2000045); positive regulation of double-strand break repair (GO:2000781); regulation of nucleotide-excision repair (GO:2000819); SWI/SNF complex (GO:0016514); chromatin remodeling (GO:0006338); double-stranded DNA binding (GO:0003690); ATPase activity (GO:0016887); chromatin (GO:0000785); regulation of mitotic metaphase/anaphase transition (GO:0030071); ATP binding (GO:0005524); DNA binding, bending (GO:0008301); phosphatidylinositol-4,5-bisphosphate binding (GO:0005546); positive regulation of cell differentiation (GO:0045597); regulation of transcription from RNA polymerase II promoter (GO:0006357); regulation of G0 to G1 transition (GO:0070316); positive regulation of myoblast differentiation (GO:0045663); ATPase-dependent chromatin remodeler activity (GO:0140658)

Components:
1. ACTL6A (Actin-like protein 6A, UniProt O96019)
2. SMARCA4 (SWI/SNF-related matrix-associated actin-dependent regulator of chromatin subfamily A member 4, UniProt P51532)
3. ACTB (Actin, cytoplasmic 1, UniProt P60709)
4. SMARCB1 (SWI/SNF-related matrix-associated actin-dependent regulator of chromatin subfamily B member 1, UniProt Q12824)
5. SMARCD3 (SWI/SNF-related matrix-associated actin-dependent regulator of chromatin subfamily D member 3, UniProt Q6STE5)
6. ARID1B (AT-rich interactive domain-containing protein 1B, UniProt Q8NFD5)
7. SMARCC2 (SWI/SNF complex subunit SMARCC2, UniProt Q8TAQ2)
8. DPF3 (Zinc finger protein DPF3, UniProt Q92784)
9. SMARCC1 (SWI/SNF complex subunit SMARCC1, UniProt Q92922)
10. SMARCD2 (SWI/SNF-related matrix-associated actin-dependent regulator of chromatin subfamily D member 2, UniProt Q92925)
11. SMARCE1 (SWI/SNF-related matrix-associated actin-dependent regulator of chromatin subfamily E member 1, UniProt Q969G3)
12. SMARCD1 (SWI/SNF-related matrix-associated actin-dependent regulator of chromatin subfamily D member 1, UniProt Q96GM5)

Disease: Coffin-Siris syndrome (CSS) [MONDO:0015452]: a rare congenital multi-systemic genetic disorder characterized by aplasia or hypoplasia of the distal phalanx or nail of the fifth digit, developmental delay, intellectual disability, coarse facial features, and other variable clinical manifestations.; Intellectual disability-sparse hair-brachydactyly syndrome [MONDO:0011053]: a very rare condition of unknown etiology consisting of short stature, hypotrichosis, brachydactyly with cone-shaped epiphyses, epilepsy and severe mental delay. After the initial delineation of this syndrome by Nicolaides and Baraitser in 1993, only five more patients were published in the literature up to now.; Cancer [MONDO:0004992]: a variety of mutations in several subunits can cause a wide range of cancers. Mutations in the BGM homologue BRG1 (P51532) are particularly linked to tumorigenesis.
EC: 3.6.4
PDB structures: 5gjk
Evidence: biological system reconstruction evidence based on inference from background scientific knowledge used in manual assertion (ECO:0005547)
References: PMID 11790558, PMID 18809673, PMID 23644491, PMID 11073988, PMID 9843504, PMID 28408647, PMID 10884406, PMID 9845365, PMID 12620226, PMID 28695822